Protein sbm (sbm, b2917, UniProt P27253)

Organism: Escherichia coli K-12 MG1655
EC: 5.4.99.2
General function: Involved in isomerase activity
Specific function: Specific function unknown

Reactions
Succinyl-CoA <=> R-Methylmalonyl-CoA (PW_R006006)
Succinyl-CoA => (S)-Methylmalonyl-CoA (PMID 21988831)
R-Methylmalonyl-CoA => Succinyl-CoA (PMID 22102590)
Succinyl-CoA => Methylmalonyl-CoA

Pathways
Glyoxylate and dicarboxylate metabolism (ec00630); Metabolic pathways (eco01100); Microbial metabolism in diverse environments (ec01120); Propanoate metabolism (ec00640); Reductive carboxylate cycle (CO2 fixation) (ec00720); Valine, leucine and isoleucine degradation (ec00280)

Metabolites
(R)-Methylmalonyl-CoA; (S)-Methylmalonyl-CoA; Methylmalonyl-CoA; R-Methylmalonyl-CoA; Succinyl-CoA

Gene Ontology
Function: binding; catalytic activity; cation binding; cobalamin binding; intramolecular transferase activity; ion binding; isomerase activity; metal ion binding; methylmalonyl-CoA mutase activity; vitamin binding
Process: metabolic process

References
PMID 9278503, PMID 16738553, PMID 1355087